Data on one enzyme class from the literature (BRENDA)
Reaction: dolichyl diphosphate + (Phosphate)n = dolichyl phosphate + (phosphate)n+1

Naumov, A.V.; Shabalin, Y.A.; Vagabov, V.M.; Kulaev, I.S. Two pathways of doolichyl diphosphate dephosphorylation in yeasts (1985), Biokhimiya, 50, 652-658.
Organisms: Saccharomyces cerevisiae
Natural substrates and products: dolichyl diphosphate + (phosphate)n -> dolichyl phosphate + (phosphate)n+1
Metals and ions: Mg2+ (requirement, maximal activity at 2 mM)
Inhibitors (-): Co2+; EDTA (1.5 mM, 80% inhibition); Ni2+
Localisation: membrane
pH optimum: 7-8.5
Storage: -10°C, in a stabilizing buffer, over a month with less than 10% loss of activity

Shabalin, Y.A.; Kulaev, I.S. Solubilization and properties of yeast dolichylpyrophosphate:polyphosphate phosphotransferase (1989), Biokhimiya, 54, 68-73.
Organisms: Saccharomyces pastorianus
Natural substrates and products: dolichyl diphosphate + (phosphate)n -> dolichyl phosphate + (phosphate)n+1
Metals and ions: Mg2+
Inhibitors (-): EDTA
Localisation: membrane
Purification: partial, solubilized with Triton X-100, 6 mM MgCl2 and 18 mM NaCl

Enzyme: EC 2.7.4.20: dolichyl-diphosphate-polyphosphate phosphotransferase.
Class: Transferases > Transferring phosphorus-containing groups > Phosphotransferases with a phosphate group as acceptor
Synonyms: Dol-P-P:Pn phosphotransferase, dolichylpyrophosphate:polyphosphate phosphotransferase, phosphotransferase, dolichol diphosphate-polyphosphate